Pathway figure: Mechanisms affecting gastric epithelial cell plasticity
Paper: The plasticity of epithelial cells and its potential in the induced differentiation of gastric cancer. Ziwei Yan, et al. Cell Death Discov. 2024;10(NA). PMC11668900, F1
Candidate Homo sapiens genes, from OCR of the figure and alias matching: DLL4, DLL1, DLL3, LRP5, LRP6, APC, RHOH, CTNNB1, CDC42, PTCH1, PTCH2, SMAD7, SMO, SMAD2, SMAD3, KIF7, GLI1, GLI3, GLI2, SUFU, SMAD4, DKK1, MYC, CDH1, CXCR4, ZEB1, SNAI2, CDH2, CD24

Caption: Signaling pathways involved in gastric epithelial cell phenotypic transformation. The most important signaling pathways involved in gastric epithelial cell phenotypic transformation include Wnt signaling pathway, Notch signaling pathway, and Hedgehog (Hh) signaling pathway, transforming growth factor-β (TGF-β) signaling pathway, fibroblast growth factor (FGF) signaling pathway and Hippo/YAP signaling pathway. The figure shows pathways that are activated in these processes (by Figdraw)
